CYP26C1: pathway-derived functional interactions
Reactome functional interaction network. Organism: Homo sapiens.

- CYP26C1 acts on [catalysis] CRABP1.